3alpha,7alpha-dihydroxy-5beta-cholest-24-enoyl-CoA (Homo sapiens): relations recorded in Recon X
The pairs below are inferred automatically from reactions and complexes. Any citations are for those, not for the pair itself.

3alpha,7alpha-dihydroxy-5beta-cholest-24-enoyl-CoA is produced from 3alpha,7alpha,24-trihydroxy-5beta-cholestan-26-oyl-CoA; 3alpha,7alpha-dihydroxy-5beta-cholestan-26-oyl-CoA [PMID 8387517, 8943006].
3alpha,7alpha-dihydroxy-5beta-cholest-24-enoyl-CoA is used to produce 3alpha,7alpha,12alpha-trihydroxy-5beta-cholestan-26-al [PMID 1591235, 6338006]; 3alpha,7alpha,24-trihydroxy-5beta-cholestan-26-oyl-CoA [PMID 8902629, 11181649, 16766224]; FAD [PMID 11181649]; propionyl-CoA(4-) [PMID 1703300].
3alpha,7alpha-dihydroxy-5beta-cholest-24-enoyl-CoA reacts with carbon dioxide [PMID 1703300]; coenzyme A(4-) [PMID 1703300].